RHEA:18169: 4-hydroxy-2-oxoglutarate = glyoxylate + pyruvate

Participants:
- 4-hydroxy-2-oxoglutarate [4-hydroxy-2-oxoglutarate(2−)]: CHEBI:17742; formula C5H4O6, charge -2; SMILES O=C([O-])C(=O)CC(O)C(=O)[O-]
- glyoxylate: CHEBI:36655; formula C2HO3, charge -1; SMILES O=CC(=O)[O-]
- pyruvate: CHEBI:15361; formula C3H3O3, charge -1; SMILES CC(=O)C(=O)[O-]
Reaction SMILES (left to right): O=C([O-])C(=O)CC(O)C(=O)[O-]>>[H]C(=O)C(=O)[O-].CC(=O)C(=O)[O-]
Status: approved, chemically balanced.
Gene Ontology function: GO:0008700 (R,S)-4-hydroxy-2-oxoglutarate aldolase activity
Cross-references: KEGG R00470
General form of 2 reaction(s):
- (4R)-4-hydroxy-2-oxoglutarate = glyoxylate + pyruvate (RHEA:30687)
- (4S)-4-hydroxy-2-oxoglutarate = glyoxylate + pyruvate (RHEA:35639)

Literature: PMID:17981470, PMID:3942759, PMID:11826967, PMID:21998747, PMID:2229032
